STS1 (SGD:S000001450)
GO-CAM causal activity model. Organism: Saccharomyces cerevisiae S288C.

Annotated activities:
- STS1 acts in nuclear protein quality control by the ubiquitin-proteasome system [mutant phenotype: PMID 21075847]
- STS1 acts in proteasome localization (input CPX-2262; starts from cytoplasm; ends in nucleus) [mutant phenotype: PMID 21075847]
- STS1 acts in chromosome segregation [mutant phenotype: PMID 8065366]
Other statements:
- STS1 (located in nucleus) [direct assay: PMID 10913188]